Map of p53 signaling pathway regulated by LEP gene drawn through the KEGG database
Autocrined leptin promotes proliferation of non-small cell lung cancer (NSCLC) via PI3K/AKT and p53 pathways. Jin Wang, et al. Ann Transl Med. 2021 Apr;9(7):568. PMC8105803, F7

Candidate Homo sapiens genes, from OCR of the figure and alias matching: TSC2, TLR4, BCR, SYK, PTEN, BAD
